Diagrammatic representation of the Akt signaling pathway.Notes: Activation of receptor tyrosine kinase (RTK) by growth factor binding activates PIK3
Emerging treatment options for the treatment of neuroblastoma: potential role of perifosine. Weili Sun, et al. Onco Targets Ther. 2012;5:21-29. PMC3299554, F1

Diagrammatic representation of the Akt signaling pathway.Notes: Activation of receptor tyrosine kinase (RTK) by growth factor binding activates PIK3. Activated PI3K phosphorylates PIP2 and generates PIP3, a reaction that can be reversed by PTEN. The PH domain of Akt binds to PIP3, which then triggers a conformational change of Akt that results in the phosphorylation of two critical amino acids, Thr308 and Ser473 by PDK-1 and TORC2 respectively. The phosphorylated Akt then dissociates from the plasma membrane and targets downstream pathways including cell growth, survival, proliferation, and metabolism. Besides PTEN, this pathway is also negatively regulated by PHLPP, a protein serine/threonine phosphatase that can dephosphorylate Ser473 of Akt.Abbreviations: PIP2, Phosphatidylinositol (4,5)-bisphosphate; PIP3, Phosphatidylinositol (3,4,5)-trisphosphate; PDK1, 3-Phosphoinositide-dependent protein kinase 1; TORC2, mammalian target of rapamycin complex 2; PTEN, Phosphatase and tensin homolog; PHLPP, PH domain and Leucine rich repeat protein phosphatases; mTOR, mammalian target of rapamycin Bad, Bcl-xL/Bcl-2-associated death promoter; FKHR, Forkhead transcription factors; MDM2, mouse double minute 2; GSK3, glycogen synthase kinase 3.

Text mining of the figure suggests these Homo sapiens genes: PDK1, PTEN, MTOR, BAD, CCND1, MDM2
Text mining of the figure suggests these Mus musculus genes: Pdk1, Pten, Mtor, Bad, Ccnd1, Mdm2
